MNXR100072: ABC bile acid transporter

Reaction: glycocholate [side 1] + H(+) [side 2] + ADP [side 2] + phosphate [side 2] = glycocholate [side 2] + ATP [side 2] + H2O [side 2]
Mass and charge balanced. Transport between compartments.
Compounds:
- glycocholate (MNXM1371202; chebi:29746), C26H42NO6, charge -1, SMILES C[C@H](CCC(=O)NCC(=O)[O-])[C@H]1CC[C@H]2[C@@H]3[C@H](O)C[C@@H]4C[C@H](O)CC[C@]4(C)[C@H]3C[C@H](O)[C@]12C
- H(+) (MNXM1; mnx:PROTON), H, charge 1, SMILES [H+]
- ADP (MNXM40333; chebi:456216), C10H12N5O10P2, charge -3, SMILES NC1=NC=NC2=C1N=CN2[C@@H]1O[C@H](COP(=O)([O-])OP(=O)([O-])[O-])[C@@H](O)[C@H]1O
- phosphate (MNXM9; chebi:43474), HO4P, charge -2, SMILES [H]OP(=O)([O-])[O-]
- ATP (MNXM3; chebi:30616), C10H12N5O13P3, charge -4, SMILES NC1=NC=NC2=C1N=CN2[C@@H]1O[C@H](COP(=O)([O-])OP(=O)([O-])OP(=O)([O-])[O-])[C@@H](O)[C@H]1O
- H2O (WATER; mnx:WATER), H2O, charge 0, SMILES [H]O[H]

The same reaction in each source database:
- BiGG GCHOLAt3 (ABC bile acid transporter): ADP C10H12N5O10P2 [cytosol] + H+ [cytosol] + Phosphate [cytosol] + Glycocholate [extracellular] = ATP C10H12N5O13P3 [cytosol] + H2O H2O [cytosol] + Glycocholate [cytosol]
- VMH GCHOLAt3: Water [cytosol] + ATP [cytosol] + glycocholate [cytosol] => h [cytosol] + ADP [cytosol] + hydrogenphosphate [cytosol] + glycocholate [extracellular]
